# Hemoglobin Portland-2 complex
Organism: Homo sapiens
Complex Portal accession: CPX-2929
Also called: Haemoglobin Portland-2 complex; embryonic hemoglobin Portland-2 complex; Hemoglobin zeta-beta complex; HBZ-HBB complex; HBZ-HBB heterotetramer; embryonic hemoglobin zeta-beta complex; embryonic hemoglobin Portland-II complex
Assembly: Heterotetramer

Embryonic hemoglobin Portland-2 complex is found during early embryonic development, predominantly in the yolk sac. It is linked to severe alpha-thalassemia. Has reduced oxygen binding and transport capacity.

Properties: Two zeta chains and two beta chains. Each chain has a heme b group attached to it containing either an Fe2+ or Fe3+ ion. Oxygen only binds to Fe2+ ions, not Fe3+ ions. CO2 binds directly to the protein chains and therefore does not compete with oxygen binding. MW = 64 kD

Gene Ontology: carbon dioxide binding (GO:1902670); oxygen binding (GO:0019825); oxygen transporter activity (GO:0005344); carbon dioxide transport (GO:0015670); oxygen transport (GO:0015671); hemoglobin complex (GO:0005833)

Components:
- heme (CHEBI:30413), 4 copies
- HBZ (Hemoglobin subunit zeta, UniProt P02008), 2 copies
- HBB (Hemoglobin subunit beta, UniProt P68871), 2 copies

Disease: Heinz body anemia [MONDO:0007705]: a form of nonspherocytic hemolytic anemia of Dacie type I.; Hereditary persistence of fetal hemoglobin - beta-thalassemia (HPFH) [MONDO:0018749]: Characterized by high hemoglobin (Hb) F levels and an increased number of fetal-Hb-containing-cells.; Beta-thalassemia [MONDO:0019402]: Beta-thalassemia (BT) is characterized by deficiency (Beta+) or absence (Beta0) of synthesis of the beta globin chains of hemoglobin (Hb). Three main types of BT have been described (minor, intermedia [MONDO:0016487] and major [MONDO:0016486]). 1) Thalassemia minor (BT-minor, BT trait) is the heterozygous form and is usually asymptomatic. 2) Thalassemia major (Cooley anemia; BT-major) is the homozygous form and associates splenomegaly and microcytic and hypochromic anemia resulting from dyserythropoiesis and hemolysis. Onset generally occurs from 6-24 months of age. Patients require regular transfusions. 3) Thalassemia intermedia (BTI) in which the anemia is less severe and diagnosed later in life compared to BT-major. Patients with BTI may or may not require occasional transfusions. Rare autosomal dominant forms have also been described (dominant beta-thalassemia [Orphanet:231226]) resulting in moderate to severe anemia. Transmission is autosomal recessive and around 200 mutations (B0 or B+) have been identified.; Sickle cell anemia [MONDO:0011382]: a chronic hemolytic diseases that may induce three types of acute accidents: severe anemia, severe bacterial infections, and ischemic vasoocclusive accidents (VOA) caused by sickle-shaped red blood cells obstructing small blood vessels and capillaries. The presence of fetal hemoglobin means that the disease doesn't manifest until after 3 months. In addition to anemia and bacterial infections, VOAs cause hyperalgic focal ischemia (and sometimes infarction) when they occur in the muscles or skeleton. Over the course of time, VOAs may compromise the integrity of tissues or organs. Transmission is autosomal recessive. Sickle cell anemia is determined by combinations of two abnormal alleles of the beta globin gene among which at least one carries the beta 6 glu-val mutation (Hb S). Sickle cell anemia reduces the susceptibility to malaria infection.
PDB structures: 3w4u
Evidence: physical interaction evidence used in manual assertion (ECO:0000353); intact:EBI-9207641
References: PMID 24100324, PMID 11159543, PMID 6539334, PMID 19740759